MRIP-MBS complex

Organism: Homo sapiens

Subunits:
Myosin phosphatase Rho-interacting protein (MPRIP, UniProt Q6WCQ1). Targets myosin phosphatase to the actin cytoskeleton. Required for the regulation of the actin cytoskeleton by RhoA and ROCK1. Depletion leads to an increased number of stress fibers in smooth muscle cells through stabilization of actin fibers by phosphorylated myosin. Overexpression of MRIP as well as its F-actin-binding region leads to disassembly of stress fibers in neuronal cells.
Protein phosphatase 1 regulatory subunit 12A (PPP1R12A, UniProt O14974). Key regulator of protein phosphatase 1C (PPP1C). Mediates binding to myosin. As part of the PPP1C complex, involved in dephosphorylation of PLK1. Capable of inhibiting HIF1AN-dependent suppression of HIF1A activity.